Caption: The TGF-β signaling pathway and its ligand traps.
Paper: Luspatercept: A New Tool for the Treatment of Anemia Related to β-Thalassemia, Myelodysplastic Syndromes and Primary Myelofibrosis. Eleftheria Hatzimichael, et al. Diseases. 2022 Dec;10(4):85. PMC9624301, F2
Pathway figure: Luspatercept: A New Tool for the Treatment of Anemia Related to Beta-Thalassemia, Myelodysplastic Syndromes and Primary Myelofibrosis
